1,2-Diacyl-sn-glycerol (cpd19004) in ModelSEED biochemistry

formula C5H6O5R2, charge 0; SMILES *C(=O)OCC(CO)OC(*)=O

Synonyms: 1,2-Diacylglycerol; L-1,2-Diacylglycerol

KEGG C00641; BiGG 12dgr_EC

Formed in:
- H2O + Triglyceride <=> Fatty acid + 1,2-Diacyl-sn-glycerol (rxn15315, EC 3.1.1.3)
- H2O + Lecithin <=> ADP + Phosphocholine + 1,2-Diacyl-sn-glycerol (rxn31655, EC 3.1.4.3)
- H2O + Phosphatidylinositol <=> ADP + Inositol 1-phosphate + 1,2-Diacyl-sn-glycerol (rxn31671, EC 3.1.4.3)
- H2O + L-PHOSPHATIDATE <=> Phosphate + 1,2-Diacyl-sn-glycerol (rxn32013, EC 3.1.3.4)
- 1,2-Diacyl-sn-glycerol [inside] <=> 1,2-Diacyl-sn-glycerol [outside] (rxn32410)
- H2O + Lecithin <=> H+ + Phosphocholine + 1,2-Diacyl-sn-glycerol (rxn33778, EC 3.1.4.3)
- H2O + Phosphatidylglycerol <=> H+ + Glycerol-3-phosphate + 1,2-Diacyl-sn-glycerol (rxn39318)
- H2O + Phosphatidylethanolamine <=> H+ + Phosphoethanolamine + 1,2-Diacyl-sn-glycerol (rxn39319)
- H2O + 1,2-diacyl-sn-glycerol 3-phosphate <=> Phosphate + 1,2-Diacyl-sn-glycerol (rxn39330)
- CoA + Triglyceride <=> Acyl-CoA + 1,2-Diacyl-sn-glycerol (rxn39332)
- H2O + Phosphatidylinositol <=> H+ + Inositol 1-phosphate + 1,2-Diacyl-sn-glycerol (rxn39389)
- H2O + Phosphatidylinositol-4,5-bisphosphate <=> H+ + Ins(1,4,5)P3 + 1,2-Diacyl-sn-glycerol (rxn39400)
- Glyceride + Acyl-CoA <=> CoA + 1,2-Diacyl-sn-glycerol (rxn39418)
- Glyceride + Dehydroacyl-CoA <=> CoA + 1,2-Diacyl-sn-glycerol (rxn39419)
- 2-Glyceride + Dehydroacyl-CoA <=> CoA + 1,2-Diacyl-sn-glycerol (rxn39427)
- 2 MGDG <=> 2,3-Di-O-acyl-1-O-(6-O-alpha-D-galactosyl-beta-D-galactosyl)-D- glycerol + 1,2-Diacyl-sn-glycerol (rxn39464)
- Phosphatidylglycerol + Membrane-derived-oligosaccharide D-glucose <=> Membrane-derived-oligosaccharide 6-(glycerophospho)-D-glucose + 1,2-Diacyl-sn-glycerol (rxn39468)
- D-Glucosaminylphosphatidylinositol <=> 6-(alpha-D-Glucosaminyl)-1D-myo-inositol 1,2-cyclic phosphate + 1,2-Diacyl-sn-glycerol (rxn39846)
- Ceramide + Lecithin <=> Sphingomyelin + 1,2-Diacyl-sn-glycerol (rxn39927)
Consumed in:
- 3beta-Hydroxysterol + 1,2-Diacyl-sn-glycerol <=> Glyceride + Steryl ester (rxn15353, EC 2.3.1.73)
- S-Adenosyl-L-methionine + 1,2-Diacyl-sn-glycerol <=> H+ + 5-Methylthioadenosine + Diacylglycerylhomoserine (rxn15942)
- CTP + 1,2-Diacyl-sn-glycerol <=> H+ + CDP + 1,2-diacyl-sn-glycerol 3-phosphate (rxn16789, EC 2.7.1.174)
- CDP-N-methylethanolamine + 1,2-Diacyl-sn-glycerol <=> CMP + H+ + Phosphatidyl-N-methylethanolamine (rxn32652, EC 2.7.8.-)
- 1,2-Diacyl-sn-glycerol + CDP-N-dimethylethanolamine <=> CMP + H+ + Phosphatidyl-N-dimethylethanolamine (rxn33282, EC 2.7.8.-)
- CDPcholine + 1,2-Diacyl-sn-glycerol <=> CMP + H+ + Lecithin (rxn33407, EC 2.7.8.2)
- ATP + 1,2-Diacyl-sn-glycerol <=> ADP + H+ + L-PHOSPHATIDATE (rxn33651, EC 2.7.1.107)
- CDPethanolamine + 1,2-Diacyl-sn-glycerol <=> CMP + H+ + Phosphatidylethanolamine (rxn39322)
- ATP + 1,2-Diacyl-sn-glycerol <=> ADP + H+ + 1,2-diacyl-sn-glycerol 3-phosphate (rxn39331)
- H2O + 1,2-Diacyl-sn-glycerol <=> Glyceride + Fatty acid (rxn39352)
- H2O + 1,2-Diacyl-sn-glycerol <=> 2-Glyceride + Fatty acid (rxn39353)
- UDP-glucose + 1,2-Diacyl-sn-glycerol <=> UDP + H+ + Glcbeta1->3acyl2Gro (rxn39354)
- UDP-galactose + 1,2-Diacyl-sn-glycerol <=> UDP + H+ + MGDG (rxn39355)
- Cholesterol + 1,2-Diacyl-sn-glycerol <=> Glyceride + Cholesterol ester (rxn39356)
- Sterol + 1,2-Diacyl-sn-glycerol <=> Glyceride + Steryl ester (rxn39357)
- Dehydroacyl-CoA + 1,2-Diacyl-sn-glycerol <=> CoA + Triglyceride (rxn39358)
- Phospholipid + 1,2-Diacyl-sn-glycerol <=> Triglyceride + Lysophospholipid (rxn39497)
- UDP-6-sulfoquinovose + 1,2-Diacyl-sn-glycerol <=> UDP + H+ + SQDG (rxn39776)